Oliveira2022 - GSM Model of the Xylella fastidiosa’s_iMS508 (BioModels MODEL2205020002): D-Glutamine and D-glutamate metabolism
Organism: Xylella fastidiosa
6 reactions and 12 genes.

- H2O + D-Glutamine -> Ammonia + D-Glutamate in the cytoplasmic. D-Glutamine+H2O=>D-Glutamate+Ammonia (EC 3.5.1.2, 3.5.1.35, 3.5.1.38), encoded by B9J09_RS03840.
- D-Glutamate + ATP + UDP-N-acetylmuramoyl-L-alanine -> UDP-N-acetylmuramoyl-L-alanyl-D-glutamate + ADP + Orthophosphate in the cytoplasmic. ATP+UDP-N-acetylmuramoyl-L-alanine+D-Glutamate=>ADP+Orthophosphate+UDP-N-acetylmuramoyl-L-alanyl-D-glutamate (EC 6.3.2.9), encoded by B9J09_RS09105.
- L-Alanine + ATP + UDP-N-acetylmuramate -> ADP + Orthophosphate + UDP-N-acetylmuramoyl-L-alanine in the cytoplasmic. ATP+UDP-N-acetylmuramate+L-Alanine=>ADP+Orthophosphate+UDP-N-acetylmuramoyl-L-alanine (EC 6.3.2.8), encoded by B9J09_RS10480.
- L-Glutamine + H2O -> Ammonia + L-Glutamate in the cytoplasmic. L-Glutamine+H2O=>L-Glutamate+Ammonia (EC 1.4.1.13, 1.4.1.14, 3.5.1.2, 6.3.5.5, 6.3.5.4, 3.5.1.38), encoded by (B9J09_RS11570 and B9J09_RS11565) or B9J09_RS03840 or B9J09_RS02200 or B9J09_RS02915 or (B9J09_RS09160 and B9J09_RS09165) or B9J09_RS00495 or B9J09_RS08285.
- NADP+ + L-Glutamate + H2O <-> NADPH + Ammonia + H+ + 2-Oxoglutarate in the cytoplasmic. L-Glutamate+NADP++H2O<=>2-Oxoglutarate+Ammonia+NADPH+H+ (EC 1.4.1.4, 1.4.1.3, 1.4.1.13), encoded by B9J09_RS11565 and B9J09_RS11570.
- NAD+ + H2O + L-Glutamate <-> Ammonia + NADH + H+ + 2-Oxoglutarate in the cytoplasmic. L-Glutamate+NAD++H2O<=>2-Oxoglutarate+Ammonia+NADH+H+ (EC 1.4.1.2, 1.4.1.3), encoded by B9J09_RS04430.